MNXR160118: O-antigen group O:8 polymerase yielding a short O antigen length (15 repeat units)

Reaction: Periplasmic O antigen group O:8 polysaccharide with a short chain length (15 repeat units) (MNXM1092409) + 4 undecaprenyl diphosphate (MNXM1364680) = 5 Periplasmic O antigen group O:8 repeat unit on undecaprenyl diphosphate carrier (MNXM1094347)
Not balanced or not checked.
Compounds:
- Periplasmic O antigen group O:8 polysaccharide with a short chain length (15 repeat units) (MNXM1092409; biggM:OA8_ST)
- undecaprenyl diphosphate (MNXM1364680; chebi:53042), C55H92O7P2, charge 0, SMILES CC(C)=CCCC(C)=CCCC(C)=CCCC(C)=CCCC(C)=CCCC(C)=CCCC(C)=CCCC(C)=CCCC(C)=CCCC(C)=CCCC(C)=CCOP(=O)(O)OP(=O)(O)O
- Periplasmic O antigen group O:8 repeat unit on undecaprenyl diphosphate carrier (MNXM1094347; biggM:udcdpgal_a1_3_man_a1_2_man_b1_2_acrmn_a1_3_abe)

The same reaction in each source database:
- BiGG OA8PST (O-antigen group O:8 polymerase yielding a short O antigen length (15 repeat units)): 4 Undecaprenyl diphosphate + Periplasmic O antigen group O:8 polysaccharide with a short chain length (15 repeat units) = 5 Periplasmic O antigen group O:8 repeat unit on undecaprenyl diphosphate carrier
